Organism: Arabidopsis thaliana
Source: AraCyc 15.0

Reaction steps:
1. feruloyl-CoA + 16-hydroxypalmitate => coenzyme A + 16-feruloyloxypalmitate (EC 2.3.1.188)
   enzyme: ω-hydroxypalmitate O-feruloyl transferase, encoded by AT5G41040.1, AT3G48720.1, AT4G24510.1, AT4G31910.1, AT5G63560.1, AT1G03390.1, AT1G27620.1, AT1G65450.1; evidence: computational
   enzyme: ω-hydroxypalmitate O-feruloyl transferase, encoded by AT5G41040.1; Km 16-hydroxypalmitate 5.1 µM, feruloyl-CoA 9.7 µM; kcat 16-hydroxypalmitate 17.3 /s; evidence: experimental, PMID 19846769, 19759341. Note: The Km of the enzyme for 4-coumaroyl-CoA is 36.7 μM when 16-hydroxypalmitate is used as the acyl acceptor [PMID 19846769].  The specific activity of this enzyme using 16-hydroxypalmitate and feruloyl-CoA is 1.68 nmol mg^-11 min^-1[PMID 19846769].
   enzyme: omega-hydroxypalmitate O-feruloyl transferase, encoded by AT3G48720.1; activated by Ca2+; inhibited by Cu2+, Mn2+, Mg2+, Zn2+, Ba2+, Ni2+; Km 16-hydroxypalmitate 362 µM; evidence: experimental, PMID 22158675

Genes (8): RWP1, DCF, CER2, BAT1, FACT, AT1G03390, AT1G27620, GLC

This is the pathway esterified suberin biosynthesis

Identifier: PWY-7120
Pathway class: Metabolic Clusters; Plant Cell Structures
Linked pathways: 16-hydroxypalmitate -> suberin monomers biosynthesis
Evidence: experimental
References: PMID 19759341, 19846769, 17259262

Summary:
Suberin is a polymeric plant cell wall constituent mainly found in the epidermal tissues of underground plant parts. Suberin consists of two domains, a polyaromatic and a polyaliphatic domain. The polyaromatics are predominately located within the primary cell wall, and the polyaliphatics are located between the primary cell wall and the plasmalemma. The two domains are supposed to be cross-linked. 

Esterification of the different aliphatic monomers to the aromatic components and glycerol may be an important means of achieving the cross-linking that is required to form a protective hydrophobic polymeric matrix [PMID 19846769].
